p-Coumaric acid can attenuate skin hyperpigmentation through multiple mechanisms
p-Coumaric Acid as An Active Ingredient in Cosmetics: A Review Focusing on its Antimelanogenic Effects. Yong Chool Boo. Antioxidants (Basel). 2019 Aug;8(8):275. PMC6720745, F1

p-Coumaric acid can attenuate skin hyperpigmentation through multiple mechanisms. UV and other pathophysiological conditions stimulate the production of reactive oxygen species (ROS) and multiple signaling pathways leading to enhanced gene expression of tyrosinase and increased melanin synthesis. The melanin can absorb ultraviolet (UV) radiation and alleviate oxidative stress and inflammatory reactions caused by UV radiation, but the melanin deposition may cause skin pigmentation disorders. p-Coumaric acid has a chemical structure similar to L-tyrosine and inhibits the activity of tyrosinase, which catalyzes the oxidation of L-tyrosine and/or L-DOPA to L-DOPA quinone in the melanin biosynthetic pathway. Due to its UV absorption and antioxidant action, p-coumaric acid can inhibit the signaling pathways linked to gene expression of tyrosinase and inflammatory mediators. p-Coumaric acid can also reduce the stimulatory effects of hormones and L-tyrosine on the gene expression of tyrosinase. Thus, it is proposed that p-coumaric acid has advantageous biochemical properties suitable for use as a skin-lightening active ingredient in cosmetics.
